Diclofenac
Mesocricetus auratus, Comparative Toxicogenomics Database, MeSH D004008

Interactions in context:
- Diclofenac inhibits the reaction [TNF protein results in increased abundance of 6-Ketoprostaglandin F1 alpha] (PMID 19691487)
